Organism: Homo sapiens

Regulation collected from pathway and interaction resources:
AR (Androgen receptor) regulates transcription of [this gene product] [HTRIdb; PMID 20610535]

Intercellular roles and location: intracellular, transmembrane, transmembrane predicted

Target: TYW1B
Identifier: Q6NUM6
Protein name: S-adenosyl-L-methionine-dependent tRNA 4-demethylwyosine synthase TYW1B